A biosynthetic gene cluster
Organism: Paenibacillus dendritiformis C454 (NCBI taxon 1131935)
Biosynthetic class: ribosomal, unmodified (precursor peptide padeA, core AGPGTSTPDAFQPDPDEDVHYDS)
Locus: AHKH01000064.1, positions 23026-28726. Evidence linking the locus to the compound: Gene expression correlated with compound production; Heterologous expression; Knock-out studies; Enzymatic assays
Annotation: completeness complete, quality questionable.

Genes, in cluster order
- PDENDC454_19508 (EHQ60560.1; 649 aa, + strand): asparagine synthase. predicted role: biosynthetic; domains GATase_7, Asn_synthase
- padeA (42 aa, + strand)
- PDENDC454_19513 (EHQ60561.1; 313 aa, + strand): HPr kinase
- PDENDC454_19518 (EHQ60562.1; 99 aa, + strand): hypothetical protein. predicted role: biosynthetic, additional; domains Stand_Alone_Lasso_RRE, PF05402
- PDENDC454_19523 (EHQ60563.1; 142 aa, + strand): hypothetical protein. predicted role: biosynthetic; domains PF13471
- PDENDC454_19528 (EHQ60564.1; 607 aa, + strand): ABC transporter. predicted role: transport

References: PMID 27151214, doi:10.1074/jbc.M116.722108

This cluster makes paeninodin (MIBiG BGC0001356).

Compounds
- paeninodin: SMILES CC(C)[C@H](NC(=O)[C@H](CC(O)=O)NC(=O)[C@H](CCC(O)=O)NC(=O)[C@H](CC(O)=O)NC(=O)[C@@H]1CCCN1C(=O)[C@H](CC(O)=O)NC(=O)[C@@H]1CCCN1C(=O)[C@H](CCC(N)=O)NC(=O)[C@H](Cc1ccccc1)NC(=O)[C@H](C)NC(=O)[C@@H]1CC(=O)N[C@@H](C)C(=O)NCC(=O)N2CCC[C@H]2C(=O)NCC(=O)N[C@@H]([C@@H](C)O)C(=O)N[C@@H](CO)C(=O)N[C@@H]([C@@H](C)O)C(=O)N2CCC[C@H]2C(=O)N1)C(=O)N[C@@H](Cc1c[nH]cn1)C(=O)N[C@@H](Cc1ccc(O)cc1)C(=O)N[C@@H](CC(O)=O)C(=O)N[C@@H](COP(O)(O)=O)C(O)=O; structure evidence: NMR; MS/MS